Ortholog: capsular polysaccharide export protein
KEGG ortholog K07265
Symbol: kpsS, lipB

Functional classification
KEGG Orthology (KO) > Not Included in Pathway or Brite > Unclassified: signaling and cellular processes > Structural proteins

Cross-references
COG: COG3562
